Organism: Homo sapiens
Type: enzyme
EC: 2.7.11.1
General function: Involved in protein serine/threonine kinase activity
Specific function: Putative serine/threonine kinase which may be involved in megakaryocyte differentiation
Domains: Pkinase (PF00069)

Associated metabolites
Adenosine triphosphate; ADP

Gene Ontology
Function: catalytic activity; protein kinase activity; protein serine/threonine kinase activity; atp binding; adenyl ribonucleotide binding; adenyl nucleotide binding; purine nucleoside binding; nucleoside binding; kinase activity; transferase activity, transferring phosphorus-containing groups; transferase activity; binding
Process: protein amino acid phosphorylation; phosphorylation; phosphate metabolic process; phosphorus metabolic process; cellular metabolic process; metabolic process

References
PMID 14702039, PMID 15489334, PMID 18669648, PMID 18691976, PMID 19369195, PMID 15164054, PMID 16964243, PMID 18220336, PMID 19007248, PMID 17344846, PMID 12890928

Protein: Microtubule-associated serine/threonine-protein kinase-like (gene MASTL, UniProt Q96GX5, HMDBP09496, locus 10p12.1)